PTPN21 (Homo sapiens): relations recorded in HumanCyc
Pathway Commons derived these pairs by rule from the database's reactions. Any PMIDs belong to those reactions, and may not test the pair.

PTPN21 catalyses a step that precedes the step catalysed by SELENOO [PMID 30270044]; TPST1 [PMID 9501187]; TPST2.